SahR regulon
Magnetospirillum magnetotacticum MS-1, RegPrecise 3

Biological process: Methionine metabolism
Effector: S-adenosylhomocysteine
Regulator family: ArsR
Regulator locus tag: Magn03007315, Magn03009308
Regulog: SahR - Rhodospirillales
Regulator type: Transcription factor
Regulation mode: repressor
Size: 8 genes in 3 operons
Method: comparative genomics reconstruction; positions are relative to the first gene's start codon

Regulated operons:
- sahR-metF-metH-metH. Site: ACATAAAGATATCTTTATGT at -16 (score 6.9). Genes: sahR (Magn03007315): Transcriptional regulator of methionine metabolism, ArsR family; metF (Magn03007314): 5,10-methylenetetrahydrofolate reductase (EC 1.5.1.20); metH (Magn03007313): 5-methyltetrahydrofolate--homocysteine methyltransferase (EC 2.1.1.13); metH (Magn03007312): 5-methyltetrahydrofolate--homocysteine methyltransferase (EC 2.1.1.13).
- sahR-metF-metH. Site: GCATAAAGATATGTTTATAT at -46 (score 6.6). Genes: sahR (Magn03009308): Transcriptional regulator of methionine metabolism, ArsR family; metF (Magn03009307): 5,10-methylenetetrahydrofolate reductase (EC 1.5.1.20); metH (Magn03009306): 5-methyltetrahydrofolate--homocysteine methyltransferase (EC 2.1.1.13).
- ahcY. Site: ACATAAAGATATCTTTATAT at -89 (score 7.1). Genes: ahcY (Magn03009486): Adenosylhomocysteinase (EC 3.3.1.1).
